Reaction: H(+) (MNXM1) [side 1] + sangivamycin (MNXM21691) [side 2] + ADP (MNXM40333) [side 1] + phosphate (MNXM9) [side 1] = sangivamycin (MNXM21691) [side 1] + ATP (MNXM3) [side 1] + H2O (WATER) [side 1]
Mass and charge balanced. Transport between compartments.
Compounds:
- H(+) (MNXM1; mnx:PROTON), H, charge 1, SMILES [H+]
- sangivamycin (MNXM21691; chebi:85997), C12H15N5O5, charge 0, SMILES NC(=O)C1=CN([C@@H]2O[C@H](CO)[C@@H](O)[C@H]2O)C2=NC=NC(N)=C12
- ADP (MNXM40333; chebi:456216), C10H12N5O10P2, charge -3, SMILES NC1=NC=NC2=C1N=CN2[C@@H]1O[C@H](COP(=O)([O-])OP(=O)([O-])[O-])[C@@H](O)[C@H]1O
- phosphate (MNXM9; chebi:43474), HO4P, charge -2, SMILES [H]OP(=O)([O-])[O-]
- ATP (MNXM3; chebi:30616), C10H12N5O13P3, charge -4, SMILES NC1=NC=NC2=C1N=CN2[C@@H]1O[C@H](COP(=O)([O-])OP(=O)([O-])OP(=O)([O-])[O-])[C@@H](O)[C@H]1O
- H2O (WATER; mnx:WATER), H2O, charge 0, SMILES [H]O[H]

The same reaction in each source database:
- ModelSEED: H2O [inside] + ATP [inside] + 7-deazaadenosine-7-carboxamide [inside] = ADP [inside] + Phosphate [inside] + H+ [inside] + 7-deazaadenosine-7-carboxamide [outside]

Names: xenobiotic-transporting ATPase; 3.6.3.44-RXN.ce.metaexp.CPD-13052_CPD-13052; ATP phosphohydrolase (steroid-exporting); ATP phosphohydrolase (xenobiotic-exporting); MDR protein; P-glycoprotein; PDR protein; multidrug-resistance protein; pleiotropic-drug-resistance protein; steroid-transporting ATPase
EC numbers: 3.6.3.44 (Transferred entry: 7.6.2.2)
Source identifiers: ModelSEED rxn18736
MetaNetX MNXR175039
